Relations of Homo sapiens USP37 in Comparative Toxicogenomics Database, through Pathway Commons

USP37 is affected by 2-palmitoylglycerol [PMID 37199045]; FR900359 [PMID 37730182]; Resveratrol [PMID 23557933]; Vincristine [PMID 23649840]; aflatoxin B1 [PMID 27153756]; amosite asbestos [PMID 29626692]; aristolochic acid A [PMID 33212167]; atrazine [PMID 22378314]; benzo[a]pyrene [PMID 27901495]; benzo[a]pyrene diol epoxide I [PMID 26238291]; bisphenol A [PMID 36232920]; bleomycin A5 [PMID 21040473]; caffeine [PMID 35688186]; coumarin [PMID 35688186]; ethyl methanesulfonate [PMID 23649840]; leflunomide [PMID 28988120]; methyl methanesulfonate [PMID 23649840]; valproic acid [PMID 23179753, 27188386, 28001369].